Reaction: H2O + 4-Methylumbelliferyl-beta-D-N,N'-diacetylchitobioside <-> 4-Methylumbelliferone + beta-D-N,N'-Diacetylchitobiose (SABIO-RK)

Serratia marcescens: chitinase (EC 3.2.1.14), chiB (P11797). Source: Interactions of a family 18 chitinase with the designed inhibitor HM508 and its degradation product, chitobiono-delta-lactone (PMID 14597613).
  - 4-Methylumbelliferyl-beta-D-N,N'-diacetylchitobioside + H2O => beta-D-N,N'-Diacetylchitobiose + 4-Methylumbelliferone; inhibited by N,N'-Diacetylchitobionoxime-N-phenylcarbamate; rate law Competitive inhibition; recombinant; pH 6.3, 37 °C; Ki(N,N'-Diacetylchitobionoxime-N-phenylcarbamate) 4.5e-05 ± 2e-06 M, Km(4-Methylumbelliferyl-beta-D-N,N'-diacetylchitobioside) 2.4e-05 ± 2e-06 M, concentration(4-Methylumbelliferyl-beta-D-N,N'-diacetylchitobioside) 5e-06 to 2e-05 M, concentration(N,N'-Diacetylchitobionoxime-N-phenylcarbamate) 0.0001 M, kcat 10 ± 0.5 s^-1, concentration(unknown compound) 1.15e-09 M
  - H2O + 4-Methylumbelliferyl-beta-D-N,N'-diacetylchitobioside => beta-D-N,N'-Diacetylchitobiose + 4-Methylumbelliferone; inhibited by N,N'-Diacetylchitobionoxime-N-phenylcarbamate
  - 4-Methylumbelliferyl-beta-D-N,N'-diacetylchitobioside + H2O => beta-D-N,N'-Diacetylchitobiose + 4-Methylumbelliferone; inhibited by N,N'-Diacetylchitobionoxime-N-phenylcarbamate
Serratia marcescens: chitinase (EC 3.2.1.14), chiB (P11797). Source: Structure of the D142N mutant of the family 18 chitinase ChiB from Serratia marcescens and its complex with allosamidin (PMID 14726210).
  - H2O + 4-Methylumbelliferyl-beta-D-N,N'-diacetylchitobioside => beta-D-N,N'-Diacetylchitobiose + 4-Methylumbelliferone; pH 4.2, 37 °C; kcat 13 ± 2.3 s^-1, concentration(4-Methylumbelliferyl-beta-D-N,N'-diacetylchitobioside) 5e-06 to 4e-05 M, Km(4-Methylumbelliferyl-beta-D-N,N'-diacetylchitobioside) 3.1e-05 ± 8.2e-06 M, specific enz. activity 0.00014 mol s^-1 g^-1
  - H2O + 4-Methylumbelliferyl-beta-D-N,N'-diacetylchitobioside => 4-Methylumbelliferone + beta-D-N,N'-Diacetylchitobiose; pH 5.4, 37 °C; kcat 18 ± 4.5 s^-1, Km(4-Methylumbelliferyl-beta-D-N,N'-diacetylchitobioside) 2.6e-05 ± 1e-05 M, concentration(4-Methylumbelliferyl-beta-D-N,N'-diacetylchitobioside) 5e-06 to 4e-05 M, specific enz. activity 0.00015 mol s^-1 g^-1
  - H2O + 4-Methylumbelliferyl-beta-D-N,N'-diacetylchitobioside => beta-D-N,N'-Diacetylchitobiose + 4-Methylumbelliferone; pH 6.1, 37 °C; specific enz. activity 0.00015 mol s^-1 g^-1, concentration(4-Methylumbelliferyl-beta-D-N,N'-diacetylchitobioside) 5e-06 to 4e-05 M, kcat 18 ± 2.3 s^-1, Km(4-Methylumbelliferyl-beta-D-N,N'-diacetylchitobioside) 3.1e-05 ± 6.3e-06 M
  - 4-Methylumbelliferyl-beta-D-N,N'-diacetylchitobioside + H2O => beta-D-N,N'-Diacetylchitobiose + 4-Methylumbelliferone; pH 7.2, 37 °C; concentration(4-Methylumbelliferyl-beta-D-N,N'-diacetylchitobioside) 5e-06 to 4e-05 M, Km(4-Methylumbelliferyl-beta-D-N,N'-diacetylchitobioside) 3.8e-05 ± 4.2e-06 M, kcat 17 ± 1.4 s^-1, specific enz. activity 0.00012 mol s^-1 g^-1
  - H2O + 4-Methylumbelliferyl-beta-D-N,N'-diacetylchitobioside => 4-Methylumbelliferone + beta-D-N,N'-Diacetylchitobiose; pH 8, 37 °C; specific enz. activity 5.7e-05 mol s^-1 g^-1, kcat 3.5 ± 1.2 s^-1, Km(4-Methylumbelliferyl-beta-D-N,N'-diacetylchitobioside) 2.5e-05 ± 1.3e-05 M, concentration(4-Methylumbelliferyl-beta-D-N,N'-diacetylchitobioside) 5e-06 to 4e-05 M
  - H2O + 4-Methylumbelliferyl-beta-D-N,N'-diacetylchitobioside => beta-D-N,N'-Diacetylchitobiose + 4-Methylumbelliferone; pH 9, 37 °C; Km(4-Methylumbelliferyl-beta-D-N,N'-diacetylchitobioside) 4.6e-05 ± 1.4e-05 M, concentration(4-Methylumbelliferyl-beta-D-N,N'-diacetylchitobioside) 5e-06 to 4e-05 M, kcat 1.2 ± 0.3 s^-1, specific enz. activity 2.2e-05 mol s^-1 g^-1
  - 4-Methylumbelliferyl-beta-D-N,N'-diacetylchitobioside + H2O => beta-D-N,N'-Diacetylchitobiose + 4-Methylumbelliferone; pH 10, 37 °C; kcat 0.4 ± 0.1 s^-1, specific enz. activity 8e-06 mol s^-1 g^-1, Km(4-Methylumbelliferyl-beta-D-N,N'-diacetylchitobioside) 7.2e-05 ± 2.3e-05 M, concentration(4-Methylumbelliferyl-beta-D-N,N'-diacetylchitobioside) 5e-06 to 4e-05 M
  - 4-Methylumbelliferyl-beta-D-N,N'-diacetylchitobioside + H2O => 4-Methylumbelliferone + beta-D-N,N'-Diacetylchitobiose
  - H2O + 4-Methylumbelliferyl-beta-D-N,N'-diacetylchitobioside => 4-Methylumbelliferone + beta-D-N,N'-Diacetylchitobiose
  - H2O + 4-Methylumbelliferyl-beta-D-N,N'-diacetylchitobioside => beta-D-N,N'-Diacetylchitobiose + 4-Methylumbelliferone
  - 4-Methylumbelliferyl-beta-D-N,N'-diacetylchitobioside + H2O => beta-D-N,N'-Diacetylchitobiose + 4-Methylumbelliferone
  - H2O + 4-Methylumbelliferyl-beta-D-N,N'-diacetylchitobioside => 4-Methylumbelliferone + beta-D-N,N'-Diacetylchitobiose; inhibited by Allosamidine
  - 4-Methylumbelliferyl-beta-D-N,N'-diacetylchitobioside + H2O => 4-Methylumbelliferone + beta-D-N,N'-Diacetylchitobiose; inhibited by Allosamidine; rate law Competitive inhibition; pH 4.2, 37 °C; IC50(Allosamidine) 5e-06 M, concentration(4-Methylumbelliferyl-beta-D-N,N'-diacetylchitobioside) 2e-05 M, Ki(Allosamidine) 3e-06 M, concentration(unknown compound) 2.5e-09 to 7.3e-08 M
  - 4-Methylumbelliferyl-beta-D-N,N'-diacetylchitobioside + H2O => beta-D-N,N'-Diacetylchitobiose + 4-Methylumbelliferone; inhibited by Allosamidine; rate law Competitive inhibition; pH 5.4, 37 °C; concentration(unknown compound) 2.5e-09 to 7.3e-08 M, IC50(Allosamidine) 2.5e-06 M, Ki(Allosamidine) 1.4e-06 M, concentration(4-Methylumbelliferyl-beta-D-N,N'-diacetylchitobioside) 2e-05 M
  - 4-Methylumbelliferyl-beta-D-N,N'-diacetylchitobioside + H2O => 4-Methylumbelliferone + beta-D-N,N'-Diacetylchitobiose; inhibited by Allosamidine
  - H2O + 4-Methylumbelliferyl-beta-D-N,N'-diacetylchitobioside => beta-D-N,N'-Diacetylchitobiose + 4-Methylumbelliferone; inhibited by Allosamidine
  - H2O + 4-Methylumbelliferyl-beta-D-N,N'-diacetylchitobioside => beta-D-N,N'-Diacetylchitobiose + 4-Methylumbelliferone; inhibited by Allosamidine; rate law Competitive inhibition; pH 6.1, 37 °C; IC50(Allosamidine) 4e-07 M, Ki(Allosamidine) 2e-07 M, concentration(unknown compound) 2.5e-09 to 7.3e-08 M, concentration(4-Methylumbelliferyl-beta-D-N,N'-diacetylchitobioside) 2e-05 M
  - 4-Methylumbelliferyl-beta-D-N,N'-diacetylchitobioside + H2O => 4-Methylumbelliferone + beta-D-N,N'-Diacetylchitobiose; inhibited by Allosamidine; rate law Competitive inhibition; pH 7.2, 37 °C; Ki(Allosamidine) 1e-07 M, concentration(unknown compound) 2.5e-09 to 7.3e-08 M, IC50(Allosamidine) 2e-07 M, concentration(4-Methylumbelliferyl-beta-D-N,N'-diacetylchitobioside) 2e-05 M
  - 4-Methylumbelliferyl-beta-D-N,N'-diacetylchitobioside + H2O => beta-D-N,N'-Diacetylchitobiose + 4-Methylumbelliferone; inhibited by Allosamidine
  - 4-Methylumbelliferyl-beta-D-N,N'-diacetylchitobioside + H2O => beta-D-N,N'-Diacetylchitobiose + 4-Methylumbelliferone; inhibited by Allosamidine; rate law Competitive inhibition; pH 8, 37 °C; Ki(Allosamidine) 4e-08 M, concentration(unknown compound) 2.5e-09 to 7.3e-08 M, IC50(Allosamidine) 7e-08 M, concentration(4-Methylumbelliferyl-beta-D-N,N'-diacetylchitobioside) 2e-05 M
  - H2O + 4-Methylumbelliferyl-beta-D-N,N'-diacetylchitobioside => 4-Methylumbelliferone + beta-D-N,N'-Diacetylchitobiose; inhibited by Allosamidine; rate law Competitive inhibition; pH 9, 37 °C; Ki(Allosamidine) 6e-08 M, concentration(unknown compound) 2.5e-09 to 7.3e-08 M, concentration(4-Methylumbelliferyl-beta-D-N,N'-diacetylchitobioside) 2e-05 M, IC50(Allosamidine) 8e-08 M
  - H2O + 4-Methylumbelliferyl-beta-D-N,N'-diacetylchitobioside => beta-D-N,N'-Diacetylchitobiose + 4-Methylumbelliferone; inhibited by Allosamidine; rate law Competitive inhibition; pH 10, 37 °C; Ki(Allosamidine) 5e-08 M, concentration(4-Methylumbelliferyl-beta-D-N,N'-diacetylchitobioside) 2e-05 M, concentration(unknown compound) 2.5e-09 to 7.3e-08 M, IC50(Allosamidine) 7e-08 M